Organism: Mus musculus

Ligands in cell-cell communication lists:
1. Arhgdib (Rho GDP-dissociation inhibitor 2): listed by Ding 2016
2. Bid (BH3-interacting domain death agonist): listed by Ding 2016
3. Cflar (CASP8 and FADD-like apoptosis regulator): listed by Ding 2016
4. Sgpp1 (Sphingosine-1-phosphate phosphatase 1): listed by Ding 2016

Receptor: Casp3
Protein name: Caspase-3